Curated chemical-gene interactions, Comparative Toxicogenomics Database (part 2 of 9)
Organism: Rattus norvegicus

- Slc30a3, Slc30a7, Slc35f1, Slc35f3, Slc35f4, Slc38a5, Slc39a11, Slc39a14, Slc39a5, Slc3a1, Slc3a2, Slc41a3, Slc4a7, Slc4a8, Slc5a2, Slc6a11, Slc6a3, Slc6a4, Slc6a7, Slc7a1, Slc7a5, Slc7a7, Slco1c1, Slfnl1, Slit1, Slit2, Slitrk2, Slitrk3, Slitrk5, Slx4ip, Smc2, Smc4, Smchd1, Smim31, Smlr1, Smoc2, Smox, Smpx, Smtnl1, Smtnl2, Smyd1, Smyd5, Snca, Sncb, Snrpd2, Snta1, Sntb1, Sntb2, Sntg1, Snurf, Snx22, Snx29, Sod2, Sox10, Sox5, Sox6, Sox8, Spata1, Spata16, Spata2L, Spata31f1, Spata6, Spcs3, Specc1, Spib, Spink13, Spock3, Spred3, Spryd3, Spta1, Srgap2, Srl, Srms, Srp19, Srp68, Srsf1, Srxn1, Ssna1, Sspo, Sst, St3gal5, St6gal2, St6galnac3, St7, Stambpl1, Stard8, Stc2, Stil, Stk26, Stk3, Stk39, Stmn2, Strn3, Stub1, Sufu, Suv39h2, Svopl, Swi5, Syn2, Syndig1l, Syngr3, Synpo2l, Sypl2, Sys1, Syt1, Syt13, Syt14, Syt4, Sytl5, Taf10, Taf13, Tagln3, Tanc2, Taok1, Tarbp2, Tasor2, Tbc1d32, Tbc1d8b, Tbcel, Tbr1, Tbx20, Tceal5, Tceal7, Tcerg1l, Tcf24, Tcf4, Tcfl5, Tdp1, Tdrd3, Tdrp, Tead3, Tecrl, Tekt5, Tent5a, Terb1, Tesmin, Tex15, Tex21, Tfap2d, Tfb1m, Them6, Thoc6, Thsd7a, Thsd7b, Timm13, Timm50, Timmdc1, Tinagl1, Tk1, Tln2 (PMID 32109520)
- Tmc2, Tmcc1, Tmed3, Tmed7, Tmem117, Tmem120a, Tmem121, Tmem130, Tmem132d, Tmem135, Tmem178a, Tmem182, Tmem196, Tmem223, Tmem229b, Tmem232, Tmem255a, Tmem256, Tmem268, Tmem45a2, Tmem47, Tmem52, Tmem63c, Tmem86a, Tmem97, Tmtc1, Tmtc3, Tmx1, Tnc, Tnfaip8l1, Tnfsf13b, Tnfsf4, Tnik, Tnnc1, Tnnc2, Tnni1, Tnni2, Tnnt1, Tnnt2, Tnnt3, Tnr, Tomm40, Tomm6, Top2a, Tph2, Tpi1, Tpm2, Tpp2, Tpsab1, Tpt1l1, Tpte2, Tpx2, Trabd2b, Traip, Trdn, Treml1, Trh, Trhde, Trib3, Trim15, Trim54, Trim55, Trim59, Trim63, Trim66, Trim67, Trim72, Trim80, Trip11, Trir, Troap, Trpm6, Tsc22d2, Tsc22d4, Tspan7, Ttc19, Ttc9, Ttc9b, Ttk, Tuba1b, Tuba4a, Tubb2a, Tubb2b, Txlnb, Tymp, U2af1l4, Uba5, Uba6, Ubash3a, Ube2c, Ube2ql1, Ube2v2, Ube3a, Ubl5, Ubtd1, Uevld, Uggt2, Uhrf1, Unc13c, Unc45b, Unk, Uprt, Uqcc2, Uqcr10, Uqcr11, Ush2a, Ushbp1, Usp31, Usp43, Usp9x, Utrn, Uty, Vat1l, Vav3, Vcan, Vdac1, Vegfb, Vegfd, Vhl, Vip, Vipr2, Vrk1, Vsig2, Vsnl1, Vstm2b, Vstm5, Vsx2, Vti1a, Vwa1, Vwc2l, Wdpcp, Wdr25, Wdr7, Wdr83os, Wdr95, Wfdc1, Wls, Wnt6, Wnt7a, Wnt7b, Wrap53, Wrn, Wwtr1, Xkr4, Xkr5, Xpo4, Xylt1, Yipf1, Yipf7, Zbtb20 (PMID 32109520)
- Zdbf2, Zdhhc14, Zdhhc15, Zdhhc18, Zer1, Zfp280c, Zfp367, Zfp385b, Zfp385d, Zfp518a, Zfp521, Zfp618, Zfp703, Zfp704, Zfp804a, Zfr2, Zglp1, Zic1, Zic3, Zic4, Zmat4, Zng1a, Znrf1, Zswim4 (PMID 32109520)
- A1cf, A2m, Aacs, Aadac, Aamdc, Aars2, Aass, Aatf, Abca1, Abca8, Abca8a, Abcb9, Abcc6, Abcc8, Abcc9, Abcd1, Abcd3, Abcg2, Abcg5, Abcg8, Abhd1, Abhd14a, Abhd14b, Abhd15, Abhd6, Ablim3, Abtb1, Abtb2, Abtb3, Acaa2, Acadm, Acads, Acat1, Acbd4, Acbd6, Acin1, Acmsd, Aco2, Acot13, Acot2, Acot4, Acot7, Acox1, Acox2, Acox3, Acsf2, Acsl4, Acsl5, Acsm2, Acsm3, Acsm5, Acss2, Acy1, Adam11, Adam15, Adamts7, Adap2, Adck5, Adcy9, Add1, Srebf1, Adgra3, Adgrl1, Adhfe1, Adra1b, Adtrp, Afp, Agfg2, Agl, Agmat, Auh, Agpat2, Agtr1a, Ahctf1, Aig1, Aip, Ak3, Akap1, Akap8l, Akr1c1, Akr1c12, Akr1c14, Akr1c3, Akr1c3l1, Akr1e2, Akr7a3, Alcam, Aldh1b1, Aldh2, Aldh9a1, Aldob, Alg13, Alkbh1, Alkbh2, Alox15, Ammecr1l, Ampd2, Amy1, Anapc11, Angel1, Angptl2, Angptl4, Angptl6, Ankh, ANKHD1-EIF4EBP3, Ankrd24, Ankrd28, Ankrd46, Anpep, Aox1, Apbb3, Apeh, Apmap, Apoa2, Apoc4, Apol9a, Apom, Apon, Aqp11, Arf5, Arg1, Arhgap24, Arhgef11, Arhgef18, Arhgef19, Arhgef2, Arhgef3, Arid4b, Arl6ip1, Arl8b, Armc1, Armc9, Arv1, As3mt, Asgr2, Asl, Aspdh, Asrgl1, Atf2, Atg2b, Atg9a, Atl2, Atosa, Atox1, Atp2a2, Atp6v0e1, Atrn, Azin1, Baat, Bacc1, Bag3, Baiap2 (PMID 21215274)
- Bbox1, Bcar3, Bckdha, Bckdk, Bcl7b, Bcl9l, Bdh2, Bet1, Bin3, Bmf, Bola1, Bpgm, Bphl, Brd1, Brd3, Bst2, Btg1, Bud13, C11h21orf91, C12h12orf43, Hdip1, C19h1orf198, C1galt1, C1galt1c1, C2, C20h6orf136, C2cd2, C2cd2l, C4bpa, C4bpb, C4h2orf42, C5h1orf210, C5h1orf50, C5l1, C6, C8b, Cabp1, Cacybp, Cadps2, Calcoco1, Camk1, Ca1, Ca5a, Ca8, Carhsp1, Cask, Cav2, Cblb, Cbs, Cbx1, Cby1, Ccdc107, Ccdc117, Ccdc12, Ccdc22, Ccdc91, Ccl27, Ccl9, Ccnl1, Cd14, Cd1d1, Cd302, Cd320, Cdadc1, Cdc25b, Cdc42ep1, Cdip1, Cdk16, Cdk18, Cdk2ap2, Cdk5, Cds1, Cebpg, Cela1, Cenatac, Cenpm, Cenpv, Cep63, Cep83, Cep85, Ces1d, Ces1e, Ces2c, Cfap20, Cfb, Cfd, Cgn, Champ1, Chchd1, Chchd10, Chd3, Chkb, Chmp4c, Chn2, Chordc1, Chpt1, Chrdl2, Cib2, Cibar1, Cidea, Cimap1b, Cisd3, Cklf, Cks1b, Clcn2, Cldn1, Clec14a, Clec1b, Clic4, Clk1, Clk2, Clk4, Clybl, Cmtm8, Cmya5, Cndp2, Cnn3, Cnot1, Cnppd1, Cnr2, Cobl, Cobll1, Commd4, Comt, Cops9, Coq10a, Coq10b, Coq8a, Coq9, Coro1c, Cox17, Cpeb2, Cpped1, Cpq, Cps1, Cpt2, Crat, Creld2, Crem, Crls1, Crtc2, Cry1, Cryl1, Cryz, Ctdsp1, Ctnnbip1, Ctsa, Cul4a, Cul9, Cuta (PMID 21215274)
- Cux2, Cwf19l2, Cxcl11, Cxcl12, Cxcl13, Cxxc5, Cyb5r3, Cyp27a1, Cyp2a2, Cyp2c11, Cyp2c23, Cyp2d3, Cyp2d4, Cyp2j4, Cyp2u1, Cyp3a18, Cyp4a3, Cyp4b1, Cyp4f6, Cyp51, Cyp7b1, Cyyr1, Dab2ip, Dapk2, Dapk3, Dbndd2, Dbt, Dcaf13, Dcaf4, Dcakd, Dclre1a, Dctn3, Dctn3l1, Dcun1d1, Ddah1, Ddit3, Ddx39a, Deaf1, Decr1, Decr2, Degs1, Dele1, Dennd2a, Dennd2b, Dennd2d, Dgat2, Dgkd, Dguok, Dhcr7, Dhodh, Dhps, Dhrs3, Dhrs7, Dhrsx, Dhtkd1, Dhx16, Dip2c, Dis3l, Dlc1, Dmac1, Dmpk, Dnaja1, Dnaja3, Dnajb1, Dnajb12, Dnajb2, Dnajc12, Dnajc2, Dnajc21, Dnajc30, Dnpep, Dnph1, Dock8, Dph5, Dpys, Drg1, Dsc2, Dtnb, Dusp1, Dusp6, Dvl1, Dym, Dynlt3, Ebna1bp2, Ebp, Echdc1, Echs1, Eci1, Eci3, Ecsit, Edem1, Eef2k, Eepd1, Eif2a, Eif2ak1, Eif2b4, Eif2b5, Eif3h, Eif4b, Eif4ebp2, Elac2, Eln, Elovl2, Elp5, Emb, Emc2, Emc8, Emg1, Enpp1, Epb41, Epb41l1, Epb41l5, Ephb6, Ephx2, Ercc6, Erf, Erlin1, Esd, Esm1, Etfa, Etfb, Etfbkmt, Ethe1, Etnk1, Exd2, Exosc5, Exosc7, Exosc8, F12, Faah, Fabp1, Fads3, Faf1, Fah, Fahd1, Fahd2a, Fam107b, Fam117b, Timcc, Fam13a, Fam149a, Fam149b1, Fam174c, Fam193b, Fam20c, Fam43a, Fam89a, Fastkd3, Fastkd5, Fat1 (PMID 21215274)
- Fbp1, Fbxo21, Fbxo3, Fcgrt, Fchsd2, Fdxr, Fech, Fgd1, Fgfr4, Fggy, Fgl1, Fgr, Fh, Fhip2a, Flcn, Flot1, Flot2, Fmc1, Fmo3, Fmo4, Fn3k, Foxn3, Foxo1, Ftcd, Fundc2, Fuom, Fxr2, Fyco1, Fzd1, Fzd4, Fzd7, Fzd8, Gabarapl1, Galk1, Galm, Gas2, Gas6, Gatc, Gatd3a, Gba2, Gcat, Gcgr, Gch1, Gchfr, Gclc, Gclm, Gcnt2, Gcsh, Gemin2, Gfm1, Gfra3, Ggnbp2, Ghdc, Gimap1, Gk, Gkap1, Glyat, Gmps, Gnl3, Gnpat, Gnpnat1, Golt1a, Got2, Gpat2, Gpat4, Gphn, Gpld1, Gpr146, Gprc5c, Gpsm2, Gpt2, Gpx4, Grb14, Grb7, Grhpr, Grpel1, Gsdmd, Gsn, Gstm7, Gsto1, Gstp3, Gstt2, Gtf3c1, Gtf3c5, Gtpbp10, Gucy1b2, Gys2, Hadhb, Hao1, Hao2, Hdac11, Hdac6, Hddc3, Hdgf, Hdhd3, Hectd1, Hells, Helz, Helz2, Herc4, Herpud1, Hexb, Hgd, Hhex, Hif1a, Hint2, Hirip3, Hjv, Hmbs, Hmgcr, Hnf1b, Hnrnph3, Hnrnpll, Hoga1, Hpd, Hpn, Hprt1, Hps4, Hsd17b10, Hsd17b11, Hsd17b4, Hsd17b7, Hsd17b8, Hsdl2, Hsf1, Hsf2, Hsp90ab1, Hspa1b, Hspb1, Hspb6, Hspbp1, Hspe1, Htra1, Hycc2, Idh2, Idh3a, Idh3b, Idh3g, Ifi35, Ifitm3, Ifrd2, Ift20, Ift25, Igbp1, Igf2bp3, Igfbp2, Ikzf5, Il11ra1, Il15, Il17ra (PMID 21215274)
- Il6r, Imp3, Imp4, Impdh2, Ing1, Ing2, Inhba, Inpp4a, Inpp5b, Inpp5f, Ip6k2, Ipmk, Ipo5, Irf2bpl, Irf3, Irf9, Irs2, Irx1, Isoc1, Isoc2b, Isyna1, Itga2b, Itga5, Itga6, Itga7, Iyd, Jade1, Jam3, Jcad, Kank1, Kansl2, Kat7, Kctd6, Kdm8, Glyatl2, Kgd4, Khk, Kif1b, Kifc2, Klc4, Klf15, Klhl2, Klhl24, Klkb1, Klrc1, Krt10, Krt23, Kyat3, L3hypdh, Lactb2, Lama3, Larp1, Ldb1, Ldlr, Lenep, Lgr4, Lias, Lig3, Lims2, Llgl2, Lmf1, Lmf2, Lonp2, Lpcat3, Lpin2, Lrp1, Lrp5, Lrp6, Lrpprc, Lrrc8b, Lsr, Lst1, Ltbp4, Ltc4s, Ltn1, Luc7l2, Luc7l3, Lurap1l, Lyrm1, Macrod1, Mad2l2, Maf, Maf1, Mafb, Man1a2, Map3k12, Map4, Map4k5, Mapk3, Mapkapk3, Marchf1, Marchf2, Mark3, Mars2, Masp1, Masp2, Mat1a, Mbd6, Mbl1, Mbl2, Mccc1, Mcee, Mcrip2, Mdh1, Mdh2, Mdk, Mdp1, Me3, Med19, Med31, Med4, Med8, Meis1, Meox2, Mettl23, Mettl5, Mex3b, Mfsd2a, Slc33a2, Mgat4b, Mgll, Mgmt, Mia2, Mid1ip1, Mif4gd, Mindy3, Miox, Mipep, Mix23, Mknk2, Mlh1, Mllt6, Mmaa, Mmd2, Mme, Mmp15, Mnd1, Mob4, Mocos, Mocs1, Mocs2, Mpc2, Mpdz, Mpeg1, Mphosph10, Mphosph8, Mpst, Mpv17l, Mrgbp, Mrpl10 (PMID 21215274)
- Mrpl18, Mrpl2, Mrpl21, Mrpl28, Mrpl3, Mrpl38, Mrpl42, Mrpl48, Mrpl53, Mrpl9, Mrps27, Mrps35, Mrps9, Mrto4, Ms4a6b, Msl2, Msra, Msrb1, Mst1, Mterf3, Mtfmt, Mtfp1, Mtmr14, Mtrf1l, Mtrr, Mtss1, Mttp, Mvb12a, Myc, Myg1, Myh14, Myo1e, Naa20, Naa60, Naca, Nacc2, Nadk2, Nags, Naprt, Narf, Nasp, Nat8, Nat8f3, Nbn, Ncald, Ncln, Ncor2, Ndel1, Ndfip2, Ndrg2, Ndufa6, Ndufa8, Ndufaf3, Ndufb10, Ndufb7, Ndufc2, Ndufs1, Ndufs2, Ndufs3, Ndufs7, Ndufv1, Nectin3, Nedd9, Net1, Neu2, Neurl2, Neurl4, Nfe2, Nfkbib, Nfkbiz, Nfrkb, Nfyb, Ngef, Nherf1, Nherf2, Nipsnap1, Nisch, Nit2, Nme3, Nnmt, Nnt, Noa1, Noct, Nop53, Nostrin, Nox4, Nprl2, Nr1d1, Nr1i2, Nr1i3, Nr2f2, Nr3c1, Nr3c2, Nrbp2, Nrdc, Nrg4, Nthl1, Ntmt1, Ntpcr, Nuak2, Nubp1, Nucb2, Nudt16, Nudt3, Nudt7, Nudt9, Numb, Nup50, Nup85, Nup98, Nupr2, Oaf, Oas1a, Ocel1, Ofd1, Ogt, Olr59, Opn3, Optn, Os9, Osbpl11, Osbpl9, Otud1, Oxr1, Oxsm, P2ry1, P4ha2, Pacsin2, Pacsin3, Pah, Pald1, Palmd, Pals1, Pals2, Pank1, Paox, Pard3, Pbx2, Pbxip1, Pcbd2, Pccb, Pcdh18, Pcf11, Pcgf5, Pcgf6, Pcmt1, Pdcd4, Pdcd7, Pde2a, Pde4dip (PMID 21215274)
- Pde6d, Pde8a, Pdgfc, Pdlim1, Pdlim2, Pdlim5, Pdzk1, Pdzrn3, Per3, Pex11a, Pex14, Pex16, Pex6, Pex7, Pfdn2, Pfdn6, Pfkfb1, Pfkl, Phaf1, Phf7, Phlda3, Phlpp1, Phospho1, Phyhd1, Pias3, Pigc, Pik3c3, Pik3r1, Pim3, Pink1, Pklr, Pkp4, Pla1a, Pla2g15, Plaat3, Plcb1, Plcb3, Plcg1, Plec, Plekha4, Plekha6, Plekhb1, Plekhf1, Plekhg5, Plpbp, Plpp1, Plpp2, Plppr4, Pnpla2, Pnpla7, Pnpla8, Pnpt1, Poglut3, Pold2, Pold3, Polg2, Polr1h, Polr2i, Polr2j, Polrmt, Pop1, Por, Ppa1, Ppa2, Ppargc1b, Ppfibp2, Ppif, Ppm1b, Ppm1k, Ppme1, Ppp1r10, Ppp1r14a, Ppp1r35, Ppp1r3c, Ppp2r3a, Ppp2r5e, Ppp3ca, Ppp3cb, Ppp3r1, Pptc7, Ppy, Prdx3, Prdx5, Prelid2, Prickle3, Prkaa2, Prkab1, Prodh1, Prodh2, Prorsd1, Prpf39, Prtg, Prxl2b, Psmb9, Psmc3, Psmc6, Psmd9, Ptdss2, Ptger3, Ptges3l1, Ptgr3, Ptpmt1, Ptpn12, Ptpn3, Ptprm, Ptprr, Pttg1ip, Pum1, Pura, Pxdc1, Pxmp2, Pxylp1, R3hdm2, Rab13, Rab17, Rab38, Rab3d, Rab3gap1, Rab5b, Rabac1, Rabgap1, Rabggtb, Rad1, Rad23a, Ralgps2, Ranbp10, Rangrf, Rapgef4, Rasal3, Rasd1, Rasgrp2, Rassf7, Rb1, Rb1cc1, Rbks, Rbl2, Rbm12, Rbm12b, Rbm25, Rbm38, Rcan2, Rcbtb2, Rdh16, Rdm1, Resf1, Rexo4, Rfc4, C9orf72, Rgs3, Rhbdd2 (PMID 21215274)
- Rhobtb2, Rhot2, Rhpn2, Riox2, Rlf, Rmdn2, Rnaseh2b, Rnf128, Rnf141, Rnf167, Rnf19a, Rnf215, Rnf31, Rnf40, Rnpc3, Rogdi, Rorc, Rp9, Rph3al, Rpp21, Rpp30, Rpusd4, Rrs1, Rsrp1, RT1-S3, Rtel1, Rtp4, Ruvbl2, Rxra, S100pbp, S1pr1, Sardh, Sat2, Saysd1, Sbno1, Sc5d, Scaf4, Sclt1, Scn1b, Scnm1, Scrn2, Sdhaf3, Sdhb, Sdr42e1, Sdsl, Sectm1b, Sel1l, Sel1l3, Selenow, Sema4g, Senp7, Sephs1, Serinc5, Serpina11, Serpina4, Serpina5, Serpind1, Serpine2, Sez6, Sf1, Sgf29, Sgpl1, Sgpp1, Sh2d4a, Sh3yl1, Shmt1, Shpk, Shroom1, Shroom2, Siah2, Sigirr, Sirt2, Siva1, Slc12a2, Slc13a2, Slc16a10, Slc16a13, Slc16a7, Slc19a2, Slc1a2, Slc22a23, Slc22a5, Slc22a8, Slc23a1, Slc25a10, Slc25a12, Slc25a15, Slc25a19, Slc25a21, Slc25a22, Slc25a25, Slc25a33, Slc25a37, Slc25a38, Slc25a42, Slc26a1, Slc26a8, Slc2a9, Slc34a2, Slc35a4, Slc35c2, Slc38a3, Slc43a1, Slc44a4, Slc45a3, Slc46a1, Slc49a4, Slc66a2, Slc6a12, Slc6a13, Slc6a9, Slc7a2, Slco1b2, Slco2b1, Sln, Slpi, Slx1b, Smap2, Smarca2, Smc6, Smim1, Smim14, Smim26, Smpd3, Smyd2, Snrnp25, Snrnp48, Snx11, Snx24, Snx25, Snx27, Snx33, Sorbs3, Sord, Sorl1, Spa17, Spag7, Sphk2, Spice1, Spns1, Sppl2b, Spred1, Spry1, Spryd4, Sptssa, Sqor, Srebf2, Srm, St3gal6, St7l (PMID 21215274)
- Stac3, Stag1, Stard4, Stard5, Stat2, Stbd1, Stim2, Stk16, Stmn3, Stoml2, Stradb, Stx2, Stx4, Sucla2, Suclg1, Sulf2, Sult1c2, Sult1c3, Sun2, Suox, Supv3l1, Synrg, Taf1d, Taf5, Tars2, Tas1r2, Tatdn2, Tbc1d10a, Tbc1d17, Tbcb, Tbkbp1, Tcirg1, Tcn2, Tcp11l2, Tdo2, Tdrkh, Tec, Tef, Telo2, Tent2, Tent4a, Tent4b, Tent5c, Terf1, Tex264, Tfap4, Tfb2m, Tgfbi, Tgm2, Thumpd2, Timm10, Timm8a1, Tle1, Tle3, Tm7sf2, Tmbim1, Tmem106b, Tmem109, Tmem126a, Tmem126b, Tmem141, Tmem147, Tmem150a, Tmem163, Tmem19, Vma12, Tmem218, Tmem219, Tmem252, Tmem38b, Tmem39b, Tmem53, Tmem98, Tmlhe, Tmub1, Tnfsf12, Tnfsf13, Tnks2, Tns1, Tns2, Tob1, Tob2, Tom1, Tomm5, Topors, Tp53i13, Tpcn2, Tpmt, Tpst1, Tra2a, Traf4, Trap1, Trappc11, Trim2, Trim24, Trim41, Trio, Trmt1, Trmt10c, Trmt44, Tsc22d3, Tsen54, Tshz1, Tspan4, Tst, Ttc27, Ttc36, Ttc7a, Ttc7b, Tubg1, Tut4, Tut7, Txndc17, Txnip, Txnrd2, Tysnd1, Tyw1, Tyw5, Uap1, Ubac1, Ube2a, Ube2e2, Ube2g1, Ube2g2, Ubl3, Ubr4, Ubxn1, Uckl1, Ugp2, Ugt2b1, Ugt2b15, Uhmk1, Ulk1, Upf3a, Uqcrc2, Urah, Urb2, Usf2, Usp21, Usp25, Usp3, Usp32, Usp33, Usp34, Slc22a28, Slc22a30, Utp11, Utp14a, Vamp2, Vamp5 (PMID 21215274)
- Vamp7, Vars2, Vasn, Vcam1, Vill, Vps13b, Vps13c, Vps50, Vwa8, Wbp1l, Wdr13, Wdr43, Wdr70, Wdr89, Wdsub1, Wee1, Wfdc2, Wfdc3, Whamm, Wsb1, Wwc1, Wwp1, Xpa, Xpo7, Xrcc1, Xylb, Yars2, Ybx3, Yeats4, Ypel3, Zbtb43, Zbtb48, Zcchc7, Zfand6, Zfc3h1, Zfp189, Zfp213, Zfp276, Zfp358, Zfp36, Zfp385a, Zfp455, Zfp467, Zfp496, Zfp513, Zfp638, Zfp654, Zfp68, Zfp830, Zfp868, Zfpm1, Zftraf1, Zhx2, Zmiz2, Zmym6, Znrf2, Zscan21, Zswim6 (PMID 21215274)
- A4galt, Actr3b, Adam10, Adam8, Adamts12, Adamts14, Adap1, Adcy7, Adgre1, Adipor2, Aftph, Aga, Agpat4, Ahcy, Aim2, Akirin1, Akr1b15, Aldh7a1, Alyref, Amt, Anapc13, Ankrd13d, Ano1, Anxa4, Ap1g2, Apbb1ip, Arhgap45, Arhgef15, Arhgef6, Armcx2, Asah1, Asf1b, Aspn, Atf3, Atf6, Atg16l1, Atp10d, Atp13a2, Atp2a3, Atp5mg, Atp5mk, Atp8b4, Batf, Bcar1, Bclaf1, Bex3, Bid, Blnk, Bloc1s2, Brk1, Brms1, Bspry, Bud31, Calca, Calhm2, Calu, Camk2g, Capn2, Capzb, Caskin2, Ccdc34, Ccdc82, Ccdc88c, Ccl12, Ccl4, Ccng1, Ccr1l1, Cct5, Cd101, Cd2, Cd226, Cd247, Cd300a, Cd36l1, Cd47, Cd86, Cdc42ep3, Cdc42se1, Cdyl2, Cenph, Cercam, Cfap126, Cgnl1, Chchd6, Chd7, Chp2, Churc1, Clec2d2, Clnk, Ift38, Cmpk1, Cndp1, Cnga4, Cnih4, Cnp, Col14a1, Coro1b, Cox4i1, Cox4i2, Cox5b, Cox6b2, Cox7b, Crim1, Crmp1, Crtap, Csgalnact1, Csnk2b, Cst6, Ctrc, Ctsf, Ctsll3, Ctss, Cyc1, Cyfip2, Cyria, Dad1, Dapp1, Dctd, Ddit4, Ddit4l, Defb27, Dhfr, Dhrs9, Dlk1, Dll4, Dnajc22, Dnase2, Dock10, Dock2, Dok3, Dpy30, Dtx3, Dusp2, Dynlt1, Ebi3, Eef1d, Eef2, Eftud2, Eif1b, Eif2ak2, Eif3f, Eif5a, Emp3, Endod1, Engase, Eomes, Epha2, Eps8l2, Erbb3, Erh (PMID 34747641)
- Ero1b, Erp27, Erp44, Esyt1, Etv5, Eva1b, Ext2, Eya2, F2rl3, Fam110b, Fam178b, Fam241b, Fcgr3a, Fcnb, Fdx2, Ffar4, Fgd3, Fgg, Fhod1, Fkbp10, Flna, Flt4, Flywch2, Fmnl1, Fmnl2, Folr2, Fos, Furin, Fus, Gabarap, Gadd45gip1, Garre1, Gcnt1, Gfi1, Gfpt1, Gfpt2, Ggct, Gk5, Glod4, Glod5, Gmpr, Gng2, Gnpda1, Gpi, Gpr68, Gpx7, Gramd1b, Grk2, Gse1, Gsta1, Gtpbp1, Gusb, Gvin1, Gzmb, Gzmn, Haus4, Havcr2, Hbb-b1, Hbb-bs, Hck, Hdgfl3, Heph, Herc3, Herc6, Hes1, Heyl, Hint1, Hnrnpa1, Hoxb4, Hpse, Hsph1, Ica1, Ifit2, Ifit3, Ikzf1, Il12rb1, Inpp1, Inpp5d, Ints10, Ipcef1, Irag2, Itgal, Jak3, Jarid2, Josd2, Jpt1, Kank2, Katnal1, Kcnab2, Kdelr1, Kif5c, Klf4, Klhl13, Klhl4, Klra22, Klra5, Klrg1, Kng1, Krtcap2, Lamp2, Lars1, Lat2, Limk1, Lrrc1, Lsm4, Lss, Ly49s5, Ly49si1, Lyl1, Maff, Mall, Map3k11, Map3k7cl, Map4k2, Map7, Mapk6, Mapk9, Mapre2, Mast3, Mastl, Mcts1, Saxo6, Med21, Mepe, Mettl27, Mfap2, Mfng, Mill1, Mmp13, Mmrn1, Mmrn2, Mnda, Mras, Mreg, Mrfap1, Mrpl23, Mrpl52, Msrb3, Mvb12b, Myb, Myl6, Myo5a, Nadk, Nap1l1, Nbeal2, Ncapg2, Ncf2, Nckap1l, Ncoa4, Ndufa7 (PMID 34747641)
- Ndufb8, Ndufb9, Nenf, Nes, Neu1, Nfam1, Niban2, Nkain1, Nlrc3, Nmi, Nol12, Nop10, Nos3, Npl, Nr4a1, Nr4a2, Nsmce4a, Nt5c, Nup205, Nutf2, Nxt1, Oasl, Olfml1, Orai2, Orc2, Osmr, Ost4, P2rx4, Pabpc1, Parm1, Parp8, Parvg, Pawr, Pcbp3, Pctp, Pdap1, Pdcd1lg2, Pex3, Phf11b, Pierce1, Pigk, Pip4p2, Pla2g7, Plac8, Plac9, Plbd1, Plcb4, Plekhg1, Plod3, Plxdc1, Pmf1, Pola2, Polr2f, Ppil1, Ppm1j, Ppp1r11, Pram1, Prdx1, Prf1, Prim1, Prkar1a, Prkch, Prom1, Pros1, Prpf19, Prpf38a, Prph, Prpsap1, Prr13, Prr7, Prss36, Psat1, Psmb1, Pstpip2, Ptcd3, Ptgdr2, Ptges3, Pvt1, R3hdm4, Rab11a, Rab11b, Rab22a, Rab34, Rab5c, Rab7b, Rala, Ralb, Rapgef5, Rasgrp3, Rasip1, Rassf3, Rbm27, Rbp4, Rcsd1, Reep1, Reep5, Rflna, Rfx7, Rgl2, Rgs18, Rgs19, Rgs5, Rheb, Rilpl2, Rin2, Ripor1, Rnf19b, Rnps1, Rpl13a, Rpl17-ps16, Rpl19, Rpl22l1, Rpl28, Rpl34, Rpl36, Rpl36al1, Rpl37, Rpl4, Rpl41, Rpl5, Rpl6, Rpl7, Rpn2, Rps10, Rps17, Rps18, Rps23, Rps28, Rps3, Rps4x-ps13, Rps5, Rrbp1, RT1-CE7, Rundc3a, S100a3, Samhd1, Samsn1, Scn3a, Scn3b, Sec62, Selplg, Sema4f, Sema6b, Serpinb1a, Sfmbt1, Sh2d1b, Sh2d1b2, Sh2d2a, Sh3kbp1, Sh3rf1 (PMID 34747641)
- Sidt2, Sigmar1, Sipa1l2, Sirt7, Sla2, Slain1, Slc25a29, Slc25a3, Slc2a4, Slc35e4, Slc35f5, Slc39a10, Slc39a13, Slc43a2, Slc6a2, Slco4a1, Smad1, Smap1, Smco4, Sms, Snai1, Snai2, Sncg, Snrpa, Snrpd3, Snx1, Snx10, Snx2, Snx20, Sox17, Spats2, Spty2d1, Sra1, Ssrp1, St6galnac2, Stap1, Steep1, Stk17b, Stk24, Stt3b, Styk1, Supt4h1, Syap1, Tafa3, Tap2, Tapbpl, Tbc1d1, Tbxas1, Tcf19, Tgfb1i1, Thra, Thrap3, Thy1, Tigit, Tlr2, Tm9sf4, Tmbim6, Tmem106a, Tmem156, Tmem205, Tmem59, Tmod3, Tnfrsf18, Tnfrsf1b, Tnfrsf21, Tox3, Tp53, Tp53i11, Tpd52, Traf3ip3, Trappc2l, Trem1, Trmt112, Tshz3, Tspan13, Tspan31, Tspan32, Tspo, Ubxn4, Uhmk1l1, Unc13d, Uqcrb, Uqcrc1, Usp18, Usp42, Vav1, Vps29, Vsir, Vstm4, Vwf, Wdr91, Wnt3, Xpnpep1, Ywhah, Zbp1, Zdhhc2, Zfat, Zfhx3, Zfp347, Znhit1, Zranb2 (PMID 34747641)
- Abcb11, Abcb4, Abcg3l2, Acad11, Adam9, Adh4, Adora2b, Adra2a, Adss1, Akr1c12l1, Akr1c13, Akr1c19, Aldh1a7, Aldoart2, Amy2a3, Amy2-ps2, Anxa13, Anxa8, Apoc2, Apof, Avpr1a, Bhmt2, Cabcoco1, Ccn2, Cep152, Cfhr1, Clcn4, Cmah, Csad, Cxadr, Cyp2b2, Cyp2b21, Cyp2c6, Cyp4a8, Cyp4v3, Cyp8b1, Disp1, Edn1, Emp1, Exoc1, F11, F13b, Fabp7, Fads2, Fbxo9, Fer1l5, Fgf2, Fgf21, Filip1l, Fmo2, Gckr, Gpr139, Gskip, Gucy2c, Hadh, Hook3, Hrk, Igsf5, Il17rb, Iqce, Kcnk5, Kng2, Krt8, Lpin1, Lrrc47, Lrrfip1, Marveld1, Mlc1, Mpp7, Mtarc1, Nedd4l, Npc1, Odad4, Omd, Or1f26, Pabpc4l, Pecr, Pfkfb4, Phykpl, Pipox, Pnpla3, Popdc2, Prkci, Proc, Prss8, Ranbp3l, Rdh7, Reg4, Sap18, Scly, Scp2, Sec16b, Sema6c, Sesn1, Sirt3, Slc25a32, Slc25a47, SLCO1A2, Slco1a5, Slco1a6, Slurp2, Srd5a2, Sugt1, Sult2a2, Sult2a6, Tectb, Tex36, Tmem255b, Tmod1, Trpm2, Tspan12, Ugt2a1, Ugt2a3, Ugt2b34, UGT2B17, Ugt2b37, Vim, Vkorc1, Xab2, Zap70 (PMID 21724226)
- Abat, Acaca, Acvr1, Adh7, Afm, Agt, Akr1d1, Alad, Apob, Arl5a, Arnt, Atp5pb, Bhlhe40, Cadps, Cd36, Cdkn1a, Ceacam1, Cpa1, Cpa2, Crygd, Cul2, Cxcl14, Cyb5b, Cyp2f4, Dact2, Dbp, Dkc1, Dlat, Egfr, Eloa, Enpep, Fkbp1a, Foxa1, Gata4, Gata6, Gm2a, Gpam, H1f0, Hacl1, Hadha, Hmgcl, Hnf4a, Hsd17b2, Hspa9, Hyou1, Irs1, Itpr1, Klf10, Larp1b, Ldhal6b, Lepr, Lifr, Lman1, Lrp3, Met, Mthfd1, Mtmr7, Naa15, Nampt, Nat8b, Nfib, Ntf3, Ntrk1, Or1f20, Pde3b, Pdhb, Pdp2, Ppp1r3b, Prlr, Ptpn21, Ptprf, Ptprn, Pygl, Rab10, Resp18, Rnf4, Scd, Sds, Serbp1, Sfpq, Slc13a3, Slc20a2, Slc29a1, Slc2a5, Slc40a1, Slc4a1, Slco2a1, Smarcd2, Snrk, Sorbs2, Ssr3, St8sia3, Stip1, Sycn, Tgfbr2, Thrb, Timp3, Tkfc, Ube3d, Ugt1a5, Ung, Zfp354a (PMID 20959002)
- Aadat, Acly, Actb, Actg1, Agxt, Alas1, Alas2, Apcs, Apoa4, Aspg, Ass1, Atp1a1, B4galnt1, Bdh1, Ca3, Capns1, Ccnd1, Cdh2, Cdo1, Ces1c, Ces1d, Cited2, Cldn3, Cpd, Csrp1, Cst3, Ctsc, Cyp2b1, Cyp2c22, Cyp2e1, Cyp2j3, Cyp3a9, Cyp7a1, Dao, Dgkz, Dio1, Ehhadh, Enpp3, Fasn, Fdps, Fkbp4, Foxa3, Gck, Gda, Gls2, Glud1, Glul, Gne, Gnmt, Gpt, Hal, HBA1, Hbb-b1, Hmgcs2, Hsd3b5, Hsd3b7, Idi1, Igf1, Igfals, Igfbp3, Itga1, Klf9, Kmo, Lipa, Lox, Msmo1, Myh9, Nfia, Nfix, Nr0b2, Nr1h4, Obp3, Onecut1, Oplah, Pc, Pdia3, Pdk2, Pemt, Pls3, Psmb8, Ptma, Ptms, Ptprd, Rab14, Rnase4, Sdc1, Slc10a1, Slc16a1, Slc22a1, Slc22a7, Slc2a2, Slc37a4, Slc39a1, Slco1a4, Spink1, Srd5a1, Sult2a1, Tkt, Tsc22d1, Ugt1a1 (PMID 16054898)
- Abcb1a, Acadsb, Acot12, Acsl1, Acy3, Adamtsl4, Adcy6, Adh1c, Adk, Akr1c1, Aldh1a1, Ap1ar, Azgp1, Bri3, Casp3, Cebpa, Cept1, Col18a1, Crip2, Crp, Cyp2d2, Cyp3a2, Cyp4f4, Daam1, Dpyd, Dram2, Ece1, Echdc2, Egf, Ern1, Gcdh, Gstk1, Gstt3, Hagh, Inmt, Irf6, Ivns1abp, Litaf, Maob, Nqo2, Nupr1, Oat, Pcnx1, Pex1, Pgm1, Pik3c2g, Pole4, Ppfibp1, Prdx4, Prkd3, Pten, Ptgr1, Raph1, Rdx, Retreg1, Rnf139, Sacm1l, Acsm3, Sec14l2, Selenop, Sfxn1, Slc25a13, Slc27a5, Slc39a8, Slco1a1, Smoc1, Sult1e1, Tcea3, Tpm1, Ttpa, Xpnpep2 (PMID 18796159)
- Abcc5, Abcg1, Amph, Apeg3, Atl1, Bhlhe41, Cck, Clasp1, Clip1, Crtac1, Crygb, Dpp4, Efemp1, Elmod2, Fcrl2, Fgf13, Ghrhr, Iars2, Irgm, Kctd13, Lrrc61, Mapk11, Mutyh, Nptx1, Nup62cl, P2rx3, Pde10a, Pi4k2b, Pnn, Prrt1, S100b, Scn7a, Sh2d1a, Stc1, Tomm34, Uap1l1, Uba7, Zdhhc1 (PMID 22808131)
- Atp5f1d, Cabyr, Card9, Ccr1, Cebpb, Chrm4, Cldn7, Clvs1, Cmklr1, Cox5a, Cox6a1, Cox8a, Cracr2a, Dnlz, Dst, Fam222a, Hhat, Hic1, Itgb3, Mxd3, Nde1, Ndufab1, Ndufb2, Ndufv3, P2ry13, Ppm1m, Prp15, Rimbp3, Rnd2, Rpl13, Rps19, Socs1, Spr, Tbx6 (PMID 27913140)
- Acadl, Alx1, Arl3, B4galt6, Bhmt, Cspg5, Dll3, Eif5, Fabp5, Fmo1, Gmeb2, Gyg1, Hspa8, Lmna, Mgp, Mtpn, Nrxn1, Orm1, P3h4, Pex2, Pf4, Plod1, Ptgis, Ptx3, Rbp1, Rpl24, Rpl39, Rt1-ec2, Smad4, Sparc, Sqle, Tgm4, Tmsb10 (PMID 11752688)
- Aqp9, Atp2b2, Plk3, Csnk1a1, Ddc, Foxa2, Foxj1, Gdf9, Gfap, Gpc2, Gpd2, Id4, Kcne3, Kif3a, Msi1, Mtus1, Padi1, Pth1r, Rhd, Rnf39, Slu7, Smad5, Spata7, Sptbn2, Tmeff1, Ube2b, Usp2 (PMID 19490992)
- Asb14, Cbx3, Cd22, Cnnm1, Fgf17, Filip1, Gatm, Gpr150, Gpr88, Hdgfl2, Il13ra2, Irf5, Macroh2a2, Nalf2, Nanp, Pheta2, Prune2, Pxdn, Rab3il1, Rfx8, Slc4a11, Sybu, Trem2 (PMID 26232522)
- Acta1, Ahnak, Aopep, Col4a5, Cyp2b3, Cyp2c12, Cyp2c7, Jun, Kynu, Lyz2, Myl9, S100a10, Serpina3c, Serpinb9, Slc12a7, Spp2, St6gal1, Sult1b1, Tagln, Ugt2b, Uox, Vtn (PMID 19692669)
- Col27a1, Cxcl1, Cyp26b1, Elovl6, Gfra1, Iars1, Itgb7, Klf2, Lamb3, Lpl, Nrip1, Nup155, Pilra, Plxna2, Ppm1l, Spc25, Tm6sf1, Tubb6, Wipf3 (PMID 23238561)
- Dgka, Ech1, Fads1, Fdft1, Fgfr3, Gamt, Gpaa1, Hsd11b1, Il6st, Lipc, Mvd, Nudt4, Otc (PMID 16960034)
- Ap3d1, Cmbl, Fndc3b, Gata1, Lasp1, Plau, Pnoc, Prl8a4, Thrsp, Tln1, Zfp52 (PMID 15644576)
- Apobec1, Borcs8, Cpa4, Ehd3, Erg, Kmt5c, Prkra, Sh3bp2, Slc35d1, Smc1a (PMID 32277265)
- Baz1a, Cfh, Cyb5a, Gpx1, Itm2b, Mgst3, Rarres2, Rida, Serpinf1, Slc38a4 (PMID 18465118)
- Aldh3a2, Aldh6a1, Fn1, Ghr, Il33, Mug1, Pzp2, Serpina7 (PMID 18178546)
- Bmal1, Hes6, Hnf1a, Mlxipl, Ppard, Rarb (PMID 38735589)
- Cyp11b1, Cyp17a1, Esr1, HSD3B, Lhb, Nr5a1 (PMID 16254025)
- Acsm2, Ca2, Cyp2j3, Cyp3a9, Slc6a6 (PMID 16984957)
- Cyp2c12, Cyp2c13, Cyp4a1, Cyp4a2, Ptgfr (PMID 32387183)
- Ca3, Rgn, Sult1a1, Tf (PMID 16497791)
- Cav1, CYP2B19, Fxyd1, Ssbp3 (PMID 15358164)
- Aqp5, Pdpn, Sftpd (PMID 18990726)
- B2m, Pgk1, Tfrc (PMID 16466705)
- Bax, Bcl2, Bcl2l1 (PMID 15965093)
- Bmp15, Bmpr1b, Bmpr2 (PMID 30172648)
- Ccl5, Pdzph1, Senp5-ps1 (PMID 20059583)
- Dnmt1, Dnmt3a, Igf2 (PMID 26455773)
- Amh, Testin (PMID 15590112)
- Ang, Tek (PMID 16495355)
- Apaf1, Tnfsf10 (PMID 19520675)
- Bglap, Runx2 (PMID 19201780)
- Brca1, Cyp1a1 (PMID 24136580)
- Cat, Sod1 (PMID 12225545)
- Cga, Gnrhr (PMID 22493514)
- Cyp11a1, Cyp19a1 (PMID 11026553)
- Ero1a, Hspb9 (PMID 25529477)
- Fshb, Hsd17b1 (PMID 19276399)
- Ahr (PMID 11097868)
- Ar (PMID 11222880)
- Cdh13 (PMID 12559965)
- Cdk2 (PMID 20724799)
- Gad1 (PMID 12060831)
- Gdnf (PMID 26582458)
- Gjb1 (PMID 12419834)
- Gria1 (PMID 16839606)
- Grin1 (PMID 14984010)
- Grin2b (PMID 11742229)
- H19 (PMID 31063829)
- Hsd17b3 (PMID 32031418)
- Hsd3b1 (PMID 18637154)
- Jup (PMID 12478657)
- Pbsn (PMID 9653055)
- Pck1 (PMID 15703265)
- Psmb4 (PMID 27136898)
- Ptgs2 (PMID 12128104)
- Slc19a1 (PMID 20451541)
- Spp1 (PMID 11018766)
- Star (PMID 16141434)
- Tbc1d14 (PMID 15758561)

The compound results in increased expression of mRNA:
- 2700097O09Rikl, 6430548M08Rikl, Aaas, Aadat, Aars1, Aarsd1, Aasdh, Aasdhppt, Aatf, Abat, Abca4, Abcb1a, Abcb1b, Abcb4, Abcb6, Abcc10, Abcf2, Abcg2, Abhd1, Abhd10, Abhd11, Abhd12, Abhd14a, Abhd17a, Abhd2, Abhd4, Abhd6, Ablim3, Abraxas2, Abtb2, Acaa1a, Acacb, Acad10, Acad8, Acap1, Acap3, Acat2, Acat2l1, Acbd4, Acbd6, Accsl, Acd, Acot13, Acot2, Acot7, Acot8, Acot9, Acoxl, Acp5, Acsbg1, Acsl5, Acss2, Actn2, Actn3, Actr3b, Actr5, Actr8, Acvr2b, Ada, Mapda, Adam32, Adam8, Adamts14, Adamts20, Adamts6, Adat1, Adck1, Adck5, Adcy5, Adcy7, Adgrd1, Adgrg1, Adh5, Adh7, Adhfe1, Adipor1, Adm, Adpgk, Adprh, Adprs, Adss1, Adtrp, Aen, Afg2a, Afmid, Agap2, Agap3, Agbl3, Agfg2, Ago2, Agpat2, Agpat4, Aig1, Aimp2, Aip, Airim, Akap6, Akip1, Aknad1, Akr1a1, Akt1s1, Aktip, Alb, Aldh16a1, Aldh1l1, Aldh2, Aldh9a1, Alg1, Alg12, Alg3, Alg8, Alkbh2, Alkbh3, Alkbh6, Alkbh7, Alkbh8, Aloxe3, Alpk1, Alpk2, Alx1, Amdhd2, Amn1, Amotl2, Ampd2, Amph, Anapc15, Anapc16, Angptl6, Angptl8, Ank1, Ank2, Ankra2, Ankrd1, Ankrd13d, Ankrd2, Ankrd24, Ankrd34b, Ankrd35, Ankrd39, Ankrd54, Ankrd6, Ankrd9, Anks3, Anks6, Ano10, Ano3, Ap1m1, Ap2a1, Ap2s1, Ap3m2 (PMID 33387578)
- Ap3s2, Ap4b1, Apba3, Aph1b, Apip, Apoa2, Apobec1, Apoc3, Apoo, Aptx, Arf5, Arhgap10, Arhgap22, Arhgap26, Arhgap27, Arhgef1, Arhgef10l, Arhgef16, Arhgef18, Arhgef2, Arhgef28, Arhgef3, Arid3b, Arid5a, Arl5b, Arl5c, Armc2, Armc7, Arpc1b, Arpin, Arrb2, Arrdc1, Arrdc2, Arrdc3, Arrdc4, Arsl, Art3, As3mt, Asah2, Asb1, Asb5, Asb6, Ascc2, Ascl2, Asf1b, Ash2l, Asl, Aspg, Aspscr1, Ass1, Atcay, Atf6b, Atf7ip2, Atg101, Atg14, Atg16l2, Atg4b, Atg5, Atg7, Atg9b, Atic, Atl1, Atox1, Atp13a4, Atp1a3, Atp23, Atp2a3, Atp2c2, Atp5f1b, Atp5f1d, Atp5mc1, Atp5mc2, Atp5po, Atp6v0a1, Atp6v0d1, Atp6v1f, Atp6v1h, Atp8b3, Atpaf2, Atxn7l2, Auh, Aup1, Auts2, Azi2, B3galt1, B3gat3, B3gnt6, Qtgal, B4galnt1, B4galt3, Baat, Babam1, Bacc1, Bach2, Bag1, Bag3, Baiap2, Baiap2l2, Banp, Bbip1, Bbln, Bbof1, Bbs4, Bcar1, Bcar3, Bcat1, Bckdhb, Bckdk, Bcl2l12, Bcl3, Bcl6, Bcl7b, Bcl7c, Bcs1l, Bdkrb1, Bean1, Best3, Bex1, Bfsp1, Bicral, Blm, Bloc1s2, Bloc1s3, Bloc1s5, Blzf1, Bnip5, Bok, Bola2, Bola3, Bop1, Borcs5, Bphl, Bpifb1, Brap, Brca2, Brinp2, Brme1, Brms1, Brsk1, Bsg, Btbd10, Btbd19, Btn2a2, Btrc, Bud23, C10h16orf89, C10h16orf90, C14h5orf52, C16h19orf44, Clmb (PMID 33387578)
- C1qbp, C1rl, C20h6orf136, C20h6orf89, C2cd2l, C2h4orf33, C3, C4h2orf42, C5h1orf122, C5h1orf159, C5h1orf174, C7h8orf76, C8g, C8h3orf18, Cab39l, Cabp1, Cacfd1, Cachd1, Cacna1d, Cacna1f, Cacna1s, Cacnb1, Cactin, Cacybp, Cage1, Calhm2, Calr, Calr3, Camk1, Camk2g, Camk4, Camkmt, Capn10, Capns1, Caprin2, Ca11, Ca6, Ca9, Card19, Carf, Carm1, Carmil3, Cars1, Casp4, Castor1, Catsper2, Cbarp, Cbr4, Cbx5, Cby1, Dnaaf19, Ccdc107, Vma22, Ccdc122, Ccdc124, Ccdc13, Ccdc134, Ccdc138, Ccdc14, Ccdc149, Ccdc15, Ccdc150, Odad3, Kash5, Ccdc174, Ccdc18, Ccdc180, Ccdc30, Ccdc34, Ccdc51, Ccdc77, Ccdc78, Ccdc91, Ccdc93, Ccdc97, Ccer2, Cchcr1, Ccl7, Ccl9, Ccm2l, Ccn1, Ccnb1ip1, Ccnh, Ccno, Ccrl2, Ccs, Cct2, Cct4, Cct6b, Ccz1, Cd151, Cd274, Cd320, Cd99, Cda, Cdc25c, Cdc42ep5, Cdc42se2, Cdc45, Cdh10, Cdh18, Cdin1, Cdk10, Cdk18, Cdk2ap2, Cdk5, Cdk5rap3, Cdkal1, Cdkl1, Cdpf1, Cdt1, Cdyl2, Ceacam18, Ceacam19, Ceacam9, Cel, Cenatac, Cenpk, Cenpm, Cenpu, Cenpv, Cep131, Cep63, Cep78, Cep95, Cers6, Ces2, Ces2c, Cfap141, Cfap20, Cfap20dc, Cfap410, Cfap418, Cfap43, Cfap45, Cfap52, Cfap57, Cfap77, Cfap96, Cgas, Cgrrf1, Ch25h, Chaf1b, Chchd10, Chchd3, Chd5, Chek2, Chic2, Chid1, Chmp2a (PMID 33387578)
- Chrd, Chrne, Chst11, Chst15, Chst3, Chst6, Chst8, Chtf18, Ciao1, Ciao2b, Ciao3, Ciapin1, Ciart, Cib1, Cibar2, Cideb, Cimap2, Cisd1, Cish, Ciz1, Clca2, Clca4l, Clcn6, Clcn7, Cldn4, Clhc1, Clic3, Clk2, Clmn, Cln8, Clpb, Clpp, Clptm1, Clpx, Clstn3, Clta, Clu, Cmc1, Cmip, Cmss1, Cmtm8, Cngb1, Cnih2, Cnksr3, Cnn1, Cnnm1, Cnnm2, Cnot11, Cnot6l, Cnpy2, Cntd1, Cntfr, Cntrob, Coa8, Col15a1, Col6a2, Commd3, Commd7, Comtd1, Cope, Cops4, Coq10a, Coq10b, Coq5, Coq7, Coq8b, Coq9, Coro1b, Cox10, Cox18, Cox4i1, Cox4i2, Cox5b, Cox6a1, Cox7a2l, Cpa2, Cpeb2, Cpne9, Cpped1, Cps1, Cpsf4, Cpt1c, Cpvl, Crabp2, Cracr2b, Crat, Crbn, Crcp, Creb3l2, Creb5, Creg1, Creld2, Crem, Crip2, Crispld2, Crocc, Crtap, Cry2, Cryga, Cryz, Csf1, Csf2ra, Csf3, Csgalnact1, Csnk2b, Csrnp1, Cst3, Cst6, Cstf1, Ctc1, Ctdnep1, Cth, Ctif, Ctns, Ctrb1, Ctsa, Ctsd, Ctsh, Cuedc2, Cul9, Cuta, Cutal, Cwc15, Cwc27, Cx3cl1, Cxcl16, Cxhxorf38, Cyb5d2, Cyb5r3, Cyb5rl, Cycs, Cyp11a1, Cyp20a1, Cyp24a1, Cyp26a1, Cyp2u1, Cyp39a1, Cyp46a1, Cyp4f17, Cyp4f18, Cyp4f37, Cyp4f39, Cyp4v3, Cyren, Cystm1, Cyth1, Cyth2, Cyth4, D2hgdh, Dagla (PMID 33387578)
- Daglb, Dalrd3, Dap3, Dapk2, Dapk3, Daw1, Dazap1, Dbp, Dcaf13, Dcaf15, Dcaf4, Dcakd, Dclre1a, Dcp1b, Dcps, Dctn2, Dctpp1, Ddb2, Ddias, Ddost, Ddrgk1, Ddt, Ddx18, Ddx19a, Ddx19b, Ddx25, Ddx31, Ddx49, Ddx50, Ddx54, Ddx55, Ddx56, Ddx59, Decr2, Def6, Degs2, Dele1, Dennd2d, Dennd4b, Depdc7, Deptor, Dera, Desi1, Det1, Dgat2, Dgcr6, Dgka, Dglucy, Dhdh, Dhps, Dhrs3, Dhrsx, Dhtkd1, Dhx16, Dhx30, Dhx34, Dhx58, Diablo, Dimt1, Diras2, Dis3l, Dis3l2, Disp2, Dlgap1, Dlk2, Dll4, Dlx2, Dmac2, Dmac2l, Dmrt2, Dmtn, Dnaaf1, Dnaaf2, Dnaaf5, Dnah8, Dnai2, Dnai4, Dnai7, Dnaja1, Dnaja4, Dnajb1, Dnajb11, Dnajb12, Dnajb2, Dnajc19, Dnajc2, Dnajc4, Dnhd1, Dnmbp, Dnpep, Dnph1, Dnttip1, Dohh, Dok5, Dok6, Dok7, Dolpp1, Dpcd, Dpf1, Dpf3, Dph5, Dph7, Dpm2, Dpp4, Dqx1, Drap1, Drc3, Drg1, Dsc3, Dscc1, Dsn1, Dtd1, Dtl, Dtnb, Dtx2, Dtymk, Duox1, Duoxa1, Duoxa2, Dus2, Dus3l, Dus4l, Dusp1, Dusp10, Dusp11, Dusp12, Dusp15, Dusp29, Dusp5, Dvl2, Dxo, Dym, Dync1i1, Dync2i2, Dync2li1, Dynlt2b, Dyrk1b, E4f1, Eaf2, Ebi3, Ebp, Echdc3, Ecscr, Ecsit, Eda2r, Edem2, Edf1, Edn1, Eef1a1, Eef1a2 (PMID 33387578)

Compound: Tetrachlorodibenzodioxin (MeSH D013749)
